# Venlafaxine hydrochloride (JAN/USP)
KEGG drug D00821
Also called: Effexor (TN)

Properties
- Formula: C17H27NO2. HCl
- Exact mass: 313.1809
- Mol weight: 313.86

Efficacy
- Antidepressant, Serotonin-noradrenaline reuptake inhibitor (SNRI)

Diseases
- Major depressive disorder
- Generalized anxiety disorder
- Social anxiety disorder
- Panic disorder

Targets
- SLC6A4 (HTT)
- SLC6A2 (NAT1)

Pathways of the targets
- Synaptic vesicle cycle (hsa04721)
- Serotonergic synapse (hsa04726)

Metabolism
- Enzyme: CYP2D6; CYP3A4

Class
- Neuropsychiatric agent
- DG01658  Serotonin and norepinephrine reuptake inhibitor (SNRI)
- Metabolizing enzyme substrate
- DG01644  CYP2D6 substrate
- DG01633  CYP3A/CYP3A4 substrate
- DG02913  CYP3A4 substrate

Products
- VENLAFAXINE (A-S Medication Solutions), VENLAFAXINE (A-S Medication Solutions), VENLAFAXINE (A-S Medication Solutions), VENLAFAXINE (A-S Medication Solutions), VENLAFAXINE (Ajanta Pharma USA), VENLAFAXINE (Alembic Pharmaceuticals Limited), VENLAFAXINE (Alembic Pharmaceuticals), VENLAFAXINE (American Health Packaging), VENLAFAXINE (Aphena Pharma Solutions - Tennessee), VENLAFAXINE (Ascend Laboratories), VENLAFAXINE (Aurobindo Pharma Limited), VENLAFAXINE (BluePoint Laboratories), VENLAFAXINE (Bryant Ranch Prepack), VENLAFAXINE (Bryant Ranch Prepack), VENLAFAXINE (Bryant Ranch Prepack), VENLAFAXINE (Bryant Ranch Prepack), VENLAFAXINE (Bryant Ranch Prepack), VENLAFAXINE (Bryant Ranch Prepack), VENLAFAXINE (Cadila Pharmaceuticals Limited), VENLAFAXINE (Cadila Pharmaceuticals Limited), VENLAFAXINE (Dr. Reddy's Laboratories), VENLAFAXINE (Golden State Medical Supply), VENLAFAXINE (Heritage Pharmaceuticals Inc. d/b/a Avet Pharmaceuticals), VENLAFAXINE (Modavar Pharmaceuticals LLC), VENLAFAXINE (Northwind Health Company), VENLAFAXINE (Northwind Health Company), VENLAFAXINE (Northwind Health Company), VENLAFAXINE (Northwind Health Company), VENLAFAXINE (NuCare Pharmaceuticals), VENLAFAXINE (NuCare Pharmaceuticals), VENLAFAXINE (NuCare Pharmaceuticals), VENLAFAXINE (NuCare Pharmaceuticals), VENLAFAXINE (NuCare Pharmaceuticals), VENLAFAXINE (PD-Rx Pharmaceuticals), VENLAFAXINE (Proficient Rx LP), VENLAFAXINE (Proficient Rx LP), VENLAFAXINE (Proficient Rx LP), VENLAFAXINE (Proficient Rx LP), VENLAFAXINE (REMEDYREPACK), VENLAFAXINE (REMEDYREPACK), VENLAFAXINE (REMEDYREPACK), VENLAFAXINE (REMEDYREPACK), VENLAFAXINE (REMEDYREPACK), VENLAFAXINE (REMEDYREPACK), VENLAFAXINE (REMEDYREPACK), VENLAFAXINE (REMEDYREPACK), VENLAFAXINE (REMEDYREPACK), VENLAFAXINE (Rising Pharma Holdings), VENLAFAXINE (ST. MARY'S MEDICAL PARK PHARMACY), VENLAFAXINE (St. Mary's Medical Park Pharmacy), VENLAFAXINE (St. Mary's Medical Park Pharmacy), VENLAFAXINE (St. Mary's Medical Park Pharmacy), VENLAFAXINE (Sun Pharmaceutical Industries), VENLAFAXINE (Zydus Lifesciences Limited), VENLAFAXINE (Zydus Pharmaceuticals USA), VENLAFAXINE (Zydus Pharmaceuticals USA), VENLAFAXINE HCL (Advanced Rx Pharmacy of Tennessee), VENLAFAXINE HCL ER (Direct_Rx), VENLAFAXINE HCL ER (Direct_Rx), VENLAFAXINE HYDROCHLORIDE (A-S Medication Solutions), VENLAFAXINE HYDROCHLORIDE (A-S Medication Solutions), VENLAFAXINE HYDROCHLORIDE (A-S Medication Solutions), VENLAFAXINE HYDROCHLORIDE (A-S Medication Solutions), VENLAFAXINE HYDROCHLORIDE (A-S Medication Solutions), VENLAFAXINE HYDROCHLORIDE (A-S Medication Solutions), VENLAFAXINE HYDROCHLORIDE (A-S Medication Solutions), VENLAFAXINE HYDROCHLORIDE (A-S Medication Solutions), VENLAFAXINE HYDROCHLORIDE (A-S Medication Solutions), VENLAFAXINE HYDROCHLORIDE (A-S Medication Solutions), VENLAFAXINE HYDROCHLORIDE (A-S Medication Solutions), VENLAFAXINE HYDROCHLORIDE (A-S Medication Solutions), VENLAFAXINE HYDROCHLORIDE (A-S Medication Solutions), VENLAFAXINE HYDROCHLORIDE (A-S Medication Solutions), VENLAFAXINE HYDROCHLORIDE (A-S Medication Solutions), VENLAFAXINE HYDROCHLORIDE (A-S Medication Solutions), VENLAFAXINE HYDROCHLORIDE (Advagen Pharma), VENLAFAXINE HYDROCHLORIDE (Advanced Rx Pharmacy of Tennessee), VENLAFAXINE HYDROCHLORIDE (Advanced Rx Pharmacy of Tennessee), VENLAFAXINE HYDROCHLORIDE (Advanced Rx Pharmacy of Tennessee), VENLAFAXINE HYDROCHLORIDE (Advanced Rx Pharmacy of Tennessee), VENLAFAXINE HYDROCHLORIDE (Advanced Rx of Tennessee), VENLAFAXINE HYDROCHLORIDE (Advanced Rx of Tennessee), VENLAFAXINE HYDROCHLORIDE (Advanced Rx of Tennessee), VENLAFAXINE HYDROCHLORIDE (Advanced Rx of Tennessee), VENLAFAXINE HYDROCHLORIDE (Alembic Pharmaceuticals Limited), VENLAFAXINE HYDROCHLORIDE (Alembic Pharmaceuticals), VENLAFAXINE HYDROCHLORIDE (American Health Packaging), VENLAFAXINE HYDROCHLORIDE (Annora Pharma Private Limited), VENLAFAXINE HYDROCHLORIDE (Asclemed USA), VENLAFAXINE HYDROCHLORIDE (Aurobindo Pharma Limited), VENLAFAXINE HYDROCHLORIDE (AvKARE), VENLAFAXINE HYDROCHLORIDE (AvPAK), VENLAFAXINE HYDROCHLORIDE (BluePoint Laboratories), VENLAFAXINE HYDROCHLORIDE (Bryant Ranch Prepack), VENLAFAXINE HYDROCHLORIDE (Bryant Ranch Prepack), VENLAFAXINE HYDROCHLORIDE (Bryant Ranch Prepack), VENLAFAXINE HYDROCHLORIDE (Bryant Ranch Prepack), VENLAFAXINE HYDROCHLORIDE (Bryant Ranch Prepack), VENLAFAXINE HYDROCHLORIDE (Bryant Ranch Prepack), VENLAFAXINE HYDROCHLORIDE (Bryant Ranch Prepack), VENLAFAXINE HYDROCHLORIDE (Bryant Ranch Prepack), VENLAFAXINE HYDROCHLORIDE (Bryant Ranch Prepack), VENLAFAXINE HYDROCHLORIDE (Bryant Ranch Prepack), VENLAFAXINE HYDROCHLORIDE (Bryant Ranch Prepack), VENLAFAXINE HYDROCHLORIDE (Bryant Ranch Prepack), VENLAFAXINE HYDROCHLORIDE (Bryant Ranch Prepack), VENLAFAXINE HYDROCHLORIDE (Bryant Ranch Prepack), VENLAFAXINE HYDROCHLORIDE (Bryant Ranch Prepack), VENLAFAXINE HYDROCHLORIDE (Bryant Ranch Prepack), VENLAFAXINE HYDROCHLORIDE (Camber Pharmaceuticals), VENLAFAXINE HYDROCHLORIDE (Camber Pharmaceuticals), VENLAFAXINE HYDROCHLORIDE (Cardinal Health 107), VENLAFAXINE HYDROCHLORIDE (Chartwell RX), VENLAFAXINE HYDROCHLORIDE (Coupler LLC), VENLAFAXINE HYDROCHLORIDE (Dr. Reddy's Laboratories Limited), VENLAFAXINE HYDROCHLORIDE (Dr.Reddy's Laboratories), VENLAFAXINE HYDROCHLORIDE (Dr.Reddys Laboratories), VENLAFAXINE HYDROCHLORIDE (Epic Pharma), VENLAFAXINE HYDROCHLORIDE (Granules Pharmaceuticals), VENLAFAXINE HYDROCHLORIDE (Macleods Pharmaceuticals Limited), VENLAFAXINE HYDROCHLORIDE (Major Pharmaceuticals), VENLAFAXINE HYDROCHLORIDE (Marlex Pharmaceuticals), VENLAFAXINE HYDROCHLORIDE (NCS HealthCare of KY), VENLAFAXINE HYDROCHLORIDE (NCS HealthCare of KY), VENLAFAXINE HYDROCHLORIDE (Nivagen Pharmaceuticals), VENLAFAXINE HYDROCHLORIDE (Northwind Health Company), VENLAFAXINE HYDROCHLORIDE (NuCare Pharmaceuticals), VENLAFAXINE HYDROCHLORIDE (NuCare Pharmaceuticals), VENLAFAXINE HYDROCHLORIDE (NuCare Pharmaceuticals), VENLAFAXINE HYDROCHLORIDE (NuCare Pharmaceuticals), VENLAFAXINE HYDROCHLORIDE (NuCare Pharmaceuticals), VENLAFAXINE HYDROCHLORIDE (NuCare Pharmaceuticals), VENLAFAXINE HYDROCHLORIDE (NuCare Pharmaceuticals), VENLAFAXINE HYDROCHLORIDE (NuCare Pharmaceuticals), VENLAFAXINE HYDROCHLORIDE (NuCare Pharmaceuticals), VENLAFAXINE HYDROCHLORIDE (Preferred Pharmaceuticals), VENLAFAXINE HYDROCHLORIDE (Preferred Pharmaceuticals), VENLAFAXINE HYDROCHLORIDE (Preferred Pharmaceuticals), VENLAFAXINE HYDROCHLORIDE (Preferred Pharmaceuticals), VENLAFAXINE HYDROCHLORIDE (Preferred Pharmaceuticals), VENLAFAXINE HYDROCHLORIDE (Preferred Pharmaceuticals), VENLAFAXINE HYDROCHLORIDE (Preferred Pharmaceuticals), VENLAFAXINE HYDROCHLORIDE (Preferred Pharmaceuticals), VENLAFAXINE HYDROCHLORIDE (Preferred Pharmaceuticals), VENLAFAXINE HYDROCHLORIDE (Preferred Pharmaceuticals), VENLAFAXINE HYDROCHLORIDE (Preferred Pharmaceuticals), VENLAFAXINE HYDROCHLORIDE (Preferred Pharmaceuticals), VENLAFAXINE HYDROCHLORIDE (Proficient Rx LP), VENLAFAXINE HYDROCHLORIDE (Proficient Rx LP), VENLAFAXINE HYDROCHLORIDE (Proficient Rx LP), VENLAFAXINE HYDROCHLORIDE (Proficient Rx LP), VENLAFAXINE HYDROCHLORIDE (Proficient Rx LP), VENLAFAXINE HYDROCHLORIDE (Proficient Rx LP), VENLAFAXINE HYDROCHLORIDE (Proficient Rx LP), VENLAFAXINE HYDROCHLORIDE (QPharma), VENLAFAXINE HYDROCHLORIDE (QPharma), VENLAFAXINE HYDROCHLORIDE (QUALLENT PHARMACEUTICALS HEALTH LLC), VENLAFAXINE HYDROCHLORIDE (REMEDYREPACK), VENLAFAXINE HYDROCHLORIDE (REMEDYREPACK), VENLAFAXINE HYDROCHLORIDE (REMEDYREPACK), VENLAFAXINE HYDROCHLORIDE (REMEDYREPACK), VENLAFAXINE HYDROCHLORIDE (REMEDYREPACK), VENLAFAXINE HYDROCHLORIDE (REMEDYREPACK), VENLAFAXINE HYDROCHLORIDE (REMEDYREPACK), VENLAFAXINE HYDROCHLORIDE (REMEDYREPACK), VENLAFAXINE HYDROCHLORIDE (Rising Pharma Holdings), VENLAFAXINE HYDROCHLORIDE (ST. MARY'S MEDICAL PARK PHARMACY), VENLAFAXINE HYDROCHLORIDE (St. Marys Medical Park Pharmacy), VENLAFAXINE HYDROCHLORIDE (Sun Pharmaceutical Industries), VENLAFAXINE HYDROCHLORIDE (Teva Pharmaceuticals USA), VENLAFAXINE HYDROCHLORIDE (Teva Pharmaceuticals USA), VENLAFAXINE HYDROCHLORIDE (Trigen Laboratories), VENLAFAXINE HYDROCHLORIDE (Vertical Pharmaceuticals), VENLAFAXINE HYDROCHLORIDE (Westminster Pharmaceuticals), VENLAFAXINE HYDROCHLORIDE (XLCare Pharmaceuticals), VENLAFAXINE HYDROCHLORIDE (Yaopharma), VENLAFAXINE HYDROCHLORIDE (Zydus Lifesciences Limited), VENLAFAXINE HYDROCHLORIDE (Zydus Lifesciences Limited), VENLAFAXINE HYDROCHLORIDE (Zydus Lifesciences Limited), VENLAFAXINE HYDROCHLORIDE (Zydus Pharmaceuticals USA), VENLAFAXINE HYDROCHLORIDE (Zydus Pharmaceuticals USA), VENLAFAXINE HYDROCHLORIDE, EXTENDED RELEASE (Edenbridge Pharmaceuticals LLC.)

Classification
- Anatomical Therapeutic Chemical (ATC) classification > N NERVOUS SYSTEM > N06 PSYCHOANALEPTICS > N06A ANTIDEPRESSANTS > N06AX Other antidepressants > N06AX16 Venlafaxine
- USP drug classification > Antidepressants > SSRIs/SNRIs (Selective Serotonin Reuptake Inhibitors/Serotonin and Norepinephrine Reuptake Inhibitors) > Venlafaxine
- USP drug classification > Anxiolytics > SSRIs/SNRIs (Selective Serotonin Reuptake Inhibitors/Serotonin and Norepinephrine Reuptake Inhibitors) > Venlafaxine
- Therapeutic category of drugs in Japan > 1  Agents affecting nervous system and sensory organs > 11  Agents affecting central nervous system > 117  Psychotropics > 1179  Others
- Drug groups > Neuropsychiatric agent > DG01658  Serotonin and norepinephrine reuptake inhibitor (SNRI) > DG00959  Venlafaxine
- Drug groups > Metabolizing enzyme substrate > DG01644  CYP2D6 substrate > DG00959  Venlafaxine
- Drug groups > Metabolizing enzyme substrate > DG01633  CYP3A/CYP3A4 substrate > DG02913  CYP3A4 substrate > DG00959  Venlafaxine
- Target-based classification of drugs > Transporters > Solute carrier family > SLC6 > SLC6A2 (NAT1)
- Target-based classification of drugs > Transporters > Solute carrier family > SLC6 > SLC6A4 (HTT)
- New drug approvals in Japan [br08318.html] > Drugs with new active ingredients
- Drug metabolizing enzymes and transporters [br08309.html] > Drug metabolizing enzymes
- Pharmacogenomic biomarkers [br08341.html] > Polymorphisms and mutations affecting drug response

Comment
- serotonin norepinephrine reuptake inhibitor (SNRI)
- Therapeutic category: 1179
- ATC code: N06AX16
- Chemical structure group: DG00959
- Product (DG00959): D00821<JP/US> D12403<US>

Cross-references
- CAS: 99300-78-4
- PubChem: 7847886
- ChEBI: 9944
- LigandBox: D00821
- NIKKAJI: J397.344A
